Curated chemical-gene interactions, Comparative Toxicogenomics Database
Organism: Homo sapiens

The compound analog results in increased expression of protein:
- BAX (PMID 19632212)

The compound analog results in decreased expression of protein:
- BCL2 (PMID 19632212)

The compound analog results in increased activity of protein:
- CASP9 (PMID 19632212)

The compound analog results in increased cleavage of protein:
- PARP1 (PMID 19632212)

Interactions in context:
- the compound inhibits the reaction [CACNA1G protein results in increased transport of Barium] (PMID 12163980)

Effects on cell and tissue processes:
- the compound affects regulation of thyroid-stimulating hormone secretion, in Blood (PMID 31655275)
- the compound affects thyroid hormone metabolic process, in Blood (PMID 31655275)

Compound: Ytterbium (MeSH D015018)
